MNXR119737: reaction in the MetaNetX namespace

Reaction: 15 malonyl-CoA (MNXM1106093) + 4 (S)-methylmalonyl-CoA (MNXM1107904) + 4-aminobenzoyl-CoA (MNXM12579) + 47 H(+) (MNXM1) + 28 NADPH (MNXM738702) = 15 CO2 (MNXM13) + candicinolide (MNXM147445) + 28 NADP(+) (MNXM5) + 20 CoA (MNXM727276) + 16 H2O (WATER)
Mass and charge balanced.
Compounds:
- malonyl-CoA (MNXM1106093; chebi:57384), C24H33N7O19P3S, charge -5, SMILES CC(C)(COP(=O)([O-])OP(=O)([O-])OC[C@H]1O[C@@H](N2C=NC3=C2N=CN=C3N)[C@H](O)[C@@H]1OP(=O)([O-])[O-])[C@@H](O)C(=O)NCCC(=O)NCCSC(=O)CC(=O)[O-]
- (S)-methylmalonyl-CoA (MNXM1107904; chebi:57327), C25H35N7O19P3S, charge -5, SMILES C[C@@H](C(=O)[O-])C(=O)SCCNC(=O)CCNC(=O)[C@H](O)C(C)(C)COP(=O)([O-])OP(=O)([O-])OC[C@H]1O[C@@H](N2C=NC3=C2N=CN=C3N)[C@H](O)[C@@H]1OP(=O)([O-])[O-]
- 4-aminobenzoyl-CoA (MNXM12579; chebi:188497), C28H37N8O17P3S, charge -4, SMILES CC(C)(COP(=O)([O-])OP(=O)([O-])OC[C@H]1O[C@@H](N2C=NC3=C2N=CN=C3N)[C@H](O)[C@@H]1OP(=O)([O-])[O-])[C@@H](O)C(=O)NCCC(=O)NCCSC(=O)C1=CC=C(N)C=C1
- H(+) (MNXM1; mnx:PROTON), H, charge 1, SMILES [H+]
- NADPH (MNXM738702; chebi:57783), C21H26N7O17P3, charge -4, SMILES NC(=O)C1=CN([C@@H]2O[C@H](COP(=O)([O-])OP(=O)([O-])OC[C@H]3O[C@@H](N4C=NC5=C4N=CN=C5N)[C@H](OP(=O)([O-])[O-])[C@@H]3O)[C@@H](O)[C@H]2O)C=CC1
- CO2 (MNXM13; chebi:16526), CO2, charge 0, SMILES O=C=O
- candicinolide (MNXM147445; metacycM:CPD-17193), C53H75NO12, charge 0, SMILES CC1/C=C/C=C/C=C/C=C/C=C/C=C/C=C/C(O)CC2OC(O)(CC(O)CC(O)CCCC(=O)CCCC(=O)CC(=O)OC1C(C)CC(C)C(O)CC(=O)C1=CC=C(N)C=C1)CC(O)C2C
- NADP(+) (MNXM5; chebi:58349), C21H25N7O17P3, charge -3, SMILES NC(=O)C1=CC=C[N+]([C@@H]2O[C@H](COP(=O)([O-])OP(=O)([O-])OC[C@H]3O[C@@H](N4C=NC5=C4N=CN=C5N)[C@H](OP(=O)([O-])[O-])[C@@H]3O)[C@@H](O)[C@H]2O)=C1
- CoA (MNXM727276; chebi:57287), C21H32N7O16P3S, charge -4, SMILES CC(C)(COP(=O)([O-])OP(=O)([O-])OC[C@H]1O[C@@H](N2C=NC3=C2N=CN=C3N)[C@H](O)[C@@H]1OP(=O)([O-])[O-])[C@@H](O)C(=O)NCCC(=O)NCCS
- H2O (WATER; mnx:WATER), H2O, charge 0, SMILES [H]O[H]
EC numbers: 2.3.1

The same reaction in each source database:
- MetaCyc RXN-15954: 4-aminobenzoyl-CoA + 15 malonyl-CoA + 4 (S)-methylmalonyl-CoA + 28 NADPH + 47 H+ => candicinolide + 20 coenzyme A + 15 CO2 + 16 H2O + 28 NADP+
